# Mmp9
Organism: Mus musculus
Protein name: Matrix metalloproteinase-9

Receptors in cell-cell communication lists:
1. Cd44 (CD44 antigen): listed by Baccin 2020, Cain 2020, CellTalkDB, ConnectomeDB2025, LIANA mouse consensus, NicheNet v1, Skelly 2018; predicted; ecm ligand; curators' verdict: correct; PMID 16357164, 10652271, 9887098, 9582779, 17912438
2. Ephb2 (Ephrin type-B receptor 2): listed by Baccin 2020, Cain 2020, CellTalkDB, LIANA mouse consensus, NicheNet v1, OmniPath ligrecextra, Skelly 2018; predicted; ecm ligand; curators' verdict: not expressed; PMID 18713744
3. Lrp1 (Prolow-density lipoprotein receptor-related protein 1): listed by Baccin 2020, Cain 2020, CellTalkDB, ConnectomeDB2025, LIANA mouse consensus, NicheNet v1, Skelly 2018; ecm ligand; curators' verdict: correct; PMID 25879213, 26781079, 18987193, 11279011
4. Itgam (Integrin alpha-M): listed by Cain 2020, LIANA mouse consensus, NicheNet v1, Skelly 2018; predicted
5. Itgb2 (Integrin beta-2): listed by Cain 2020, CellTalkDB, Skelly 2018; PMID 19116209
6. Ifnar1 (Interferon alpha/beta receptor 1): listed by ConnectomeDB2025, LIANA mouse consensus; inferred from the human pair; PMID 28122987
7. Reck (Reversion-inducing cysteine-rich protein with Kazal motifs): listed by ConnectomeDB2025, LIANA mouse consensus; inferred from the human pair; PMID 29874120
8. Tlr4 (Toll-like receptor 4): listed by CellTalkDB, ConnectomeDB2025; PMID 23827939, 21873432
9. Tlr9 (Toll-like receptor 9): listed by CellTalkDB, LIANA mouse consensus; PMID 23827939
10. A0A0R4J0I9: listed by OmniPath ligrecextra; stimulation; PMID 11279011
11. A2APM2: listed by OmniPath ligrecextra; PMID 10652271, 17912438, 16189514
12. Cdh1 (Cadherin-1): listed by NicheNet v1; predicted
13. D3YYP8: listed by OmniPath ligrecextra; PMID 32196115
14. E9Q604: listed by OmniPath ligrecextra; PMID 32196115, 12824186
15. Flt1 (Vascular endothelial growth factor receptor 1): listed by Yuzwa 2016
16. Gnrhr (Gonadotropin-releasing hormone receptor): listed by NicheNet v1; predicted
17. Itga5 (Integrin alpha-5): listed by NicheNet v1; predicted
18. Itgam+Itgb3: listed by Baccin 2020; secreted ligand; curators' verdict: correct; PMID 16609063
19. Itgb1 (Integrin beta-1): listed by NicheNet v1; predicted
20. Q3U1U4: listed by OmniPath ligrecextra; PMID 32196115, 12824186